# Abietal
KEGG compound C11887
Also called: Abietaldehyde; Abietinal; Abieta-7,13-dien-18-al; (1R,4aR,4bR,10aR)-7-Isopropyl-1,4a-dimethyl-1,2,3,4,4a,4b,5,6,10,10a-decahydrophenanthrene-1-carbaldehyde

[Properties]
Formula: C20H30O
Exact mass: 286.2297
Mol weight: 286.45

[Reactions]
Abietinol + [Reduced NADPH---hemoprotein reductase] + Oxygen <=> Abietal + [Oxidized NADPH---hemoprotein reductase] + 2 H2O (R06354, EC 1.14.14.145)
Abietal + H2O + NAD+ <=> Abietate + NADH + 2 H+ (R06357, EC 1.2.1.74)
Abieta-7,13-dien-18,18-diol <=> Abietal + H2O (R10078, EC 1.14.14.145)
Abietal + [Reduced NADPH---hemoprotein reductase] + Oxygen <=> Abietate + [Oxidized NADPH---hemoprotein reductase] + H2O (R12123, EC 1.14.14.145)

[Pathways]
Diterpenoid biosynthesis (map00904)
Metabolic pathways (map01100)
Biosynthesis of secondary metabolites (map01110)

[Classification]
Lipids > PR  Prenol lipids > PR01 Isoprenoids > PR0104 C20 isoprenoids (diterpenes) > PR010405 Abietane diterpenoids

[Cross-references]
CAS: 6704-50-3
PubChem: 14049
KNApSAcK: C00000869
NIKKAJI: J15.229C
